MNXR103991: RE3636

Reaction: 8alpha-hydroxy-gama-tocopherone (MNXM151611) = Gama-tocopheroxyl radical (MNXM164787) + H2O (WATER)
Not balanced or not checked.

The same reaction in each source database:
- BiGG RE3636C (RE3636): H+ + 8alpha-hydroxy-gama-tocopherone = H2O H2O + Gama-tocopheroxyl radical
